The cysteine added by TglB is modified by other enzymes from the tgl cluster
Use of a Scaffold Peptide in the Biosynthesis of Amino Acid Derived Natural Products. Chi P. Ting, et al. Science. 2019 Jul 19;365(6450):280-284. PMC6686864, F2

(A) Inferred biosynthetic pathway towards 3–thiaglutamate. (B) MALDI-TOF mass spectrum of in vitro reaction of TglHI with TglA-Cys. (C) MALDI-TOF mass spectrum of in vitro reaction of TglF with compound 1. Color-coding of shaded peaks in panels B and C are shown in panel A.
